# alpha-1,4-N-acetylglucosaminyltransferase EXTL3
KEGG ortholog K02370
Symbol: EXTL3
EC: 2.4.1.223, 2.4.1.224

[Reactions catalysed]
- UDP-N-acetyl-D-glucosamine + G00157 <=> UDP + G00162 (R05930)
- UDP-N-acetyl-D-glucosamine + G00163 <=> UDP + G00164 (R05936)

[Pathways]
- Glycosaminoglycan biosynthesis - heparan sulfate / heparin (map00534)
- Metabolic pathways (map01100)

[Modules]
- Glycosaminoglycan biosynthesis, heparan sulfate backbone (M00059)

[Diseases]
- Immunoskeletal dysplasia with neurodevelopmental abnormalities (H02491)

[Functional classification]
- KEGG Orthology (KO) > Brite Hierarchies > Protein families: metabolism > Glycosyltransferases
- Enzymes > 2. Transferases > 2.4  Glycosyltransferases > 2.4.1  Hexosyltransferases > 2.4.1.223  glucuronosyl-galactosyl-proteoglycan 4-alpha-N-acetylglucosaminyltransferase
- Enzymes > 2. Transferases > 2.4  Glycosyltransferases > 2.4.1  Hexosyltransferases > 2.4.1.224  glucuronosyl-N-acetylglucosaminyl-proteoglycan 4-alpha-N-acetylglucosaminyltransferase
- Glycosyltransferases > Glycan extension > O-Glycan
- Glycosyltransferase reactions [br08203.html] > N-Acetylglucosaminyltransferase reactions

[Genes in model organisms]
- Homo sapiens (human): EXTL3
- Mus musculus (house mouse): Extl3
- Drosophila melanogaster (fruit fly): botv
- Caenorhabditis elegans (nematode): rib-2
- Rattus norvegicus (rat): Extl3
- Danio rerio (zebrafish): extl3

[Cross-references]
- GO: 0001888
- CAZy: GT47 GT64

[References]
- Kitagawa H et al. rib-2, a Caenorhabditis elegans homolog of the human tumor suppressor EXT genes encodes a novel alpha1,4-N-acetylglucosaminyltransferase involved in the biosynthetic initiation and elongation of heparan sulfate. J Biol Chem 276:4834-8 (2001) doi:10.1074/jbc.C000835200
